Pathway: peptidoglycan recycling
Organism: Pseudomonas syringae pv. syringae (strain B728a)

Class: Cell wall biogenesis

Member: Anhydro-N-acetylmuramic acid kinase, gene anmK (Psyr_4567), UniProt Q4ZMM5, EC 2.7.1.170
  1,6-anhydro-N-acetyl-beta-muramate + ATP + H2O = N-acetyl-D-muramate 6-phosphate + ADP + H(+) [RHEA:24952]
  Function: Catalyzes the specific phosphorylation of 1,6-anhydro-N-acetylmuramic acid (anhMurNAc) with the simultaneous cleavage of the 1,6-anhydro ring, generating MurNAc-6-P. Is required for the utilization of anhMurNAc either imported from the medium or derived from its own cell wall murein, and thus plays a role in cell wall recycling.
  Evidence for the pathway: by sequence model
